Organism: Staphylococcus aureus (strain N315)

Sub-pathway: N-acetyl-alpha-D-glucosamine 1-phosphate from alpha-D-glucosamine 6-phosphate (route II)
Step 2 of 2: Bifunctional protein GlmU, gene glmU (SA0457), UniProt Q7A7B4, EC 2.7.7.23, 2.3.1.157
  alpha-D-glucosamine 1-phosphate + acetyl-CoA = N-acetyl-alpha-D-glucosamine 1-phosphate + CoA + H(+) [RHEA:13725]
  N-acetyl-alpha-D-glucosamine 1-phosphate + UTP + H(+) = UDP-N-acetyl-alpha-D-glucosamine + diphosphate [RHEA:13509]
  Cofactors: Mg(2+)
  Location: Cytoplasm
  Evidence for the pathway: by sequence model

Sub-pathway: UDP-N-acetyl-alpha-D-glucosamine from N-acetyl-alpha-D-glucosamine 1-phosphate
Step 1 of 1: Bifunctional protein GlmU, gene glmU (SA0457), UniProt Q7A7B4, EC 2.7.7.23, 2.3.1.157
  alpha-D-glucosamine 1-phosphate + acetyl-CoA = N-acetyl-alpha-D-glucosamine 1-phosphate + CoA + H(+) [RHEA:13725]
  N-acetyl-alpha-D-glucosamine 1-phosphate + UTP + H(+) = UDP-N-acetyl-alpha-D-glucosamine + diphosphate [RHEA:13509]
  Cofactors: Mg(2+)
  Location: Cytoplasm
  Evidence for the pathway: by sequence model

Pathway: UDP-N-acetyl-alpha-D-glucosamine biosynthesis (nucleotide-sugar biosynthesis) in Staphylococcus aureus (strain N315).
